sauvagine
Homo sapiens, Comparative Toxicogenomics Database, MeSH C025727

Interactions in context:
- Endocannabinoids promotes the reaction [sauvagine binds to and results in increased activity of CRHR2 protein] (PMID 30102254)
- sauvagine binds to and results in increased activity of CRHR2 protein (PMID 30102254)
